# ycbU

Organism: Bacillus subtilis 168
Source: DBTBS 4.1

Genes
Genes Synonyms Direction Genome position Function COG ID
ycbU
+ 287499..288611 COG0520E

Operon evidence: Northern blotting (1.1 kb transcript); upstream and downstream genes are on the opposite strand
Reference: BSORF

Promoters

No Data

Terminator

Terminator sequence Absolute position Position from stop codon Free energy [kcal/mol] Downstream of
AAAAAGCCCCTGAACACTAGTCAGGGGCTTTTCATATTAATGA
     >>>>>>>>       <<<<<<<<
288622..288644
11..33
-17.7
ycbU
